The General Secretory Pathway (Sec) Family (TC 3.A.5) (part 1 of 2)

Transporter Classification Database family. Class 3: Primary Active Transporters; subclass 3.A: P-P-bond-hydrolysis-driven transporters. Superfamily: Ankyrin Repeat Domain-containing (Ank) Superfamily. 21 transport systems.

3.A.5.1.1  General secretory pathway (Sec-SRP) complex. A biphasic pulling force may act on TMSs during translocon-mediated membrane integration (Ismail et al. 2012). Intermediate structures for the insertion of integral membrane proteins have been visualized (Bischoff et al. 2014). Insertion of the Type II single span (N-terminus, in, C-terminus, out) protein, RodZ, requires only SecYEG, SecA and the pmf, but not SecB, SecDF, YidC or FtsY (Rawat et al. 2015). The combined effects of ribosome and peptide binding to SecYEG may allow for co-translational membrane insertion of successive transmembrane segments (Ge et al. 2014). SecA penetrates deeply into the SecYEG channel during insertion, contacting transmembrane helices and periplasmic loops (Banerjee et al. 2017). A partially inserted nascent chain unzips the Sec translocon's lateral gate (Kater et al. 2019). Cardiolipin (CL) is required in vivo for the stability of the bacterial translocon (SecYEG) as well as its efficient function in co-translational insertion into and translocation across the inner membrane of E. coli (Ryabichko et al. 2020). PpiD (623 aas and 1 N-terminal TMS), a peptidyl-prolyl cis-trans isomerase D, and YfgM (206 aas and 1 N-terminal TMS) facilitate the transport of toxins into the E. coli cell in a SecY-dependent process (Jones et al. 2021). Synchronized real-time measurement of Sec-mediated protein translocation has been described (Gupta et al. 2021). An extracellular cutinase from Amycolatopsis mediterranei (AmCut) is able to degrade the plastics, polycaprolactone and polybutylene succinate (Tan et al. 2022). It is secreted from E. coli using the Sec system for export across the inner membrane, and possibly, a non-classical secretion pathway for export across the outer membrane (Tan et al. 2022). The inner membrane YfgM-PpiD heterodimer, both proteins with N-terminal transmembrane segments and C-terminal periplasmic domains, acts as a functional unit that associates with the SecY/E/G translocon and promotes protein translocation (Miyazaki et al. 2022). Helicobacter pylori SecA Inhibitors have been identified (Jian et al. 2023).
  Example: SecAYEGDF/YajC/Ffh/FtsY/4.5S RNA/FtsE? of E. coli SecA SecY SecE SecG SecD SecF YajC Ffh (SRP54 homologue) FtsY (SRP receptor subunit α homologue) FtsE (ATP-binding protein) YbaA YfgM PpiD [Gram-negative bacteria]
  Substrates: protein polypeptide chain
  Proteins: ybaA (P0AAQ6) - Uncharacterized protein YbaA - Escherichia coli (strain K12) - Secreted; secE (P0AG96) - Protein translocase subunit SecE - Escherichia coli (strain K12) - 3 TMS - Cell inner membrane / Multi-pass membrane protein; secG (P0AG99) - Protein-export membrane protein SecG - Escherichia coli (strain K12) - 3 TMS - Cell inner membrane / Multi-pass membrane protein; secY (P0AGA2) - Protein translocase subunit SecY - Escherichia coli (strain K12) - 10 TMS - Cell inner membrane / Multi-pass membrane protein; ffh (P0AGD7) - Signal recognition particle protein - Escherichia coli (strain K12) - Cell inner membrane / Multi-pass membrane protein; ftsY (P10121) - Signal recognition particle receptor FtsY - Escherichia coli (strain K12) - Cell inner membrane / Peripheral membrane protein; secA (P10408) - Protein translocase subunit SecA - Escherichia coli (strain K12) - 1 TMS - Cell inner membrane / Peripheral membrane protein / Cytoplasmic side; yajC (P0ADZ7) - Sec translocon accessory complex subunit YajC - Escherichia coli (strain K12) - 1 TMS; ppiD (P0ADY1) - Periplasmic chaperone PpiD - Escherichia coli (strain K12) - 1 TMS - Cell inner membrane / Single-pass type II membrane protein / Periplasmic side; yfgM (P76576) - Ancillary SecYEG translocon subunit - Escherichia coli (strain K12) - 1 TMS - Membrane / Single-pass membrane protein
  Structures: 1TM6, 2FSF, 2FSG, 2FSH, 2FSI, 2VDA, 3BXZ, 2AKH, 2AKI, 2RDD, 1FTS, 2QY9, 1DUL, 1HQ1, 2J28, 2PXB, 2PXD, 2PXE, 2PXF, 2PXK, 2PXL, 2PXP, 2PXQ, 2PXT, 2PXU, 2PXV, 3LQX, 3J45, 3J46, 2XKV, 2XXA, 4C7O, 5AKA, 2YHS, 3ZN8, 5ABB, 5GAE, 5MG3, 5NCO, 6R7L, 5GAD, 5GAF, 5GAG, 5GAH, 5NIY, 6CQP, 6CS8, 6CVD, 6DLX, 6FPK, 6FPR, 6FQD, 6N5I, 6N5J, 6N6N, 6N9B, 6NC1, 6NC4, 6GOX
  PMIDs: 2841285, 1630901, 9278503, 16738553, 2824434, 2542029, 10213615, 12198149, 12941690, 12403785, 12946344, 17525736, 15488768, 17229438, 15063851, 17938627, 6222285, 2828030, 1633829, 15919996, 2202723, 2646297, 2254269, 2007553, 8253067, 7889938, 2673920, 2137819, 8265357, 2050112, 10944122, 10698927, 8253068, 8244950, 8045257, 8034620, 7556084, 3025556, 8041620, 2161989, 8194520, 15148364, 9002525, 6357787, 9205837, 2171778, 1279430, 1331806, 12756233, 12702815, 8898086, 6208370
  Pfam: PF02810, PF07517, PF01043, PF07516, PF00344, PF00584, PF03840, PF00448, PF02881, PF02978, PF07237

3.A.5.1.2  SRP52/SRP43/FtsY of chloroplasts (SRP43 provides specificity to SRP52; crystal structures are known (Stengel et al., 2008). SRP43 and the translocase, Alb3 (2.A.9.2.1), interact directly (Dünschede et al., 2011). FtsY, but not SRP52 or SRP43, also plays a role in photosystem II repair (Walter et al. 2015). SRP43 is an ATP-independent chaperone containing ankyrin repeats required for the biogenesis of the most abundant class of membrane proteins, the light-harvesting chlorophyll a/b-binding proteins (LHCPs) (McAvoy et al. 2018).
  Example: SRP43/SRP54/FtsY of Arabidopsis thaliana SRP43 (O22265) SRP54 (P37107) FtsY (O80842) [Plants]
  Substrates: protein polypeptide chain, protein
  Proteins: CAO (O22265) - Signal recognition particle 43 kDa protein, chloroplastic - Arabidopsis thaliana (Mouse-ear cress); FFC (P37107) - Signal recognition particle subunit SRP54, chloroplastic - Arabidopsis thaliana (Mouse-ear cress); CPFTSY (O80842) - Cell division protein FtsY homolog, chloroplastic - Arabidopsis thaliana (Mouse-ear cress)
  Structures: 1X32, 1X3P, 1X3Q, 2HUG, 3DEO, 3DEP, 3UI2, 2OG2, 3B9Q, 2N88, 5E4W, 5E4X, 5L3R
  PMIDs: 9878634, 10617197, 14593172, 11306572, 15292240, 16183644, 8408079, 11130714
  Pfam: PF00023, PF00385, PF00448, PF02881, PF02978

3.A.5.1.3  SecYEGA complex.
  Example: SecYEGA of Bdellovibrio bacteriovorus SecY, 442 aas and 10 TMSs SecE, 125 aas and 3 TMSs SecG, 161 as and 2 TMSs SecA, 889 aas and 0 TMSs
  Substrates: protein polypeptide chain
  Proteins: secY (Q6MJ32) - Protein translocase subunit SecY - Bdellovibrio bacteriovorus (strain ATCC 15356 / DSM 50701 / NCIB 9529 / HD100) - 10 TMS; Q6MP31 - Preprotein translocase subunit SecG - Bdellovibrio bacteriovorus (strain ATCC 15356 / DSM 50701 / NCIB 9529 / HD100) - 2 TMS; secA (Q6MR29) - Protein translocase subunit SecA - Bdellovibrio bacteriovorus (strain ATCC 15356 / DSM 50701 / NCIMB 9529 / HD100); secE (Q6MJ01) - Preprotein translocase SecE subunit - Bdellovibrio bacteriovorus (strain ATCC 15356 / DSM 50701 / NCIB 9529 / HD100) - 3 TMS

3.A.5.1.4  The general secratory pathway core components, SecYEGA. There are two cardiolipin (CL) binding sites on the surface of the transmembrane parts of SecY (431 aas and 10 TMSs), and these two sites account for the preponderance of functional CL binding to SecYEG. They mediate the roles in ATPase and protein transport activity and confer PMF stimulation of protein transport. It is suggested that the apparent transient nature of the CL interaction might facilitate proton exchange with the Sec machinery, and thereby stimulate protein transport (Corey et al. 2018). SecE, 65 aas and 1 C-terminal TMS; SecG, 67 aas and 1 N-terminal TMS; SecA, 871 aas.
  Example: The general secretory pathway (SecYEGA) system of Thermotoga maritima
  Substrates: protein
  Proteins: secY (Q9X1I9) - Protein translocase subunit SecY - Thermotoga maritima (strain ATCC 43589 / DSM 3109 / JCM 10099 / NBRC 100826 / MSB8) - 10 TMS - Cell inner membrane / Multi-pass membrane protein; secE (P35874) - Protein translocase subunit SecE - Thermotoga maritima (strain ATCC 43589 / DSM 3109 / JCM 10099 / NBRC 100826 / MSB8); secG (Q9WYU9) - Protein-export membrane protein SecG - Thermotoga maritima (strain ATCC 43589 / DSM 3109 / JCM 10099 / NBRC 100826 / MSB8); secA (Q9X1R4) - Protein translocase subunit SecA - Thermotoga maritima (strain ATCC 43589 / DSM 3109 / JCM 10099 / NBRC 100826 / MSB8)
  Structures: 3DIN

3.A.5.2.1  SecYEGADF with SecY (431 aas and 10 TMSs in a 5 + 5 TMS arrangement), SecE (59 aas and 1 TMS), SecG (76 aas and 1 TMS), SecA (841 aas and 0 TMSs), and SecDF (737 aas and 12 TMSs in a 1 +3 +2 +1 + 3 + 2 TMS arrangement).
  Example: SecYEGADF of Bacillus subtilis [Gram-positive bacteria]
  Substrates: protein polypeptide chain
  Proteins: secY (P16336) - Protein translocase subunit SecY - Bacillus subtilis (strain 168) - 10 TMS - Cell membrane / Multi-pass membrane protein; secG (O32233) - Probable protein-export membrane protein SecG - Bacillus subtilis (strain 168); secA (P28366) - Protein translocase subunit SecA - Bacillus subtilis (strain 168); secDF (O32047) - Protein translocase subunit SecDF - Bacillus subtilis (strain 168) - 12 TMS - Cell membrane / Multi-pass membrane protein; E0TYM9 - Protein translocase subunit SecE - Bacillus subtilis
  PMIDs: 2110998, 2139212, 2113521, 8635744, 9384377, 9694879, 11524133, 15995216
  Pfam: PF00344, PF07549, PF02355

3.A.5.2.2  The general secretory pathway. SecA1 is the housekeeping protein; SecA2 is the accessory protein, essential for normal physiology and virulence (Rigel et al., 2009). The functions of SecA2 have been reviewed (Bensing et al. 2013).
  Example: SecA1A2YEGDF-YajC-Ffh-FtsY of Mycobacterium tuberculosis H37rv SecA1 (P0A5Y8) SecA2 (P66785) SecY (P0A5Z2) SecE (P0A5ZO) SecG (P66791) SecD (Q50634) SecF (Q50635) YajC (P65025) Ffh (P66844) FtsY (P66842) [Actinobacteria]
  Substrates: protein polypeptide chain
  Proteins: secA1 (P0A5Y8) - Protein translocase subunit SecA 1 - Mycobacterium tuberculosis (strain CDC 1551 / Oshkosh); secE (P0A5Z0) - Protein translocase subunit SecE - Mycobacterium tuberculosis (strain CDC 1551 / Oshkosh); secY (P0A5Z2) - Protein translocase subunit SecY - Mycobacterium tuberculosis (strain CDC 1551 / Oshkosh); yajC (P65025) - Sec translocon accessory complex subunit YajC - Mycobacterium tuberculosis (strain CDC 1551 / Oshkosh); secA2 (P66785) - Protein translocase subunit SecA 2 - Mycobacterium tuberculosis (strain CDC 1551 / Oshkosh); secG (P66791) - Probable protein-export membrane protein SecG - Mycobacterium tuberculosis (strain CDC 1551 / Oshkosh); ftsY (P66842) - Signal recognition particle receptor FtsY - Mycobacterium tuberculosis (strain CDC 1551 / Oshkosh); ffh (P66844) - Signal recognition particle protein - Mycobacterium tuberculosis (strain CDC 1551 / Oshkosh); secD (Q50634) - Protein translocase subunit SecD - Mycobacterium tuberculosis (strain CDC 1551 / Oshkosh); secF (Q50635) - Protein translocase subunit SecF - Mycobacterium tuberculosis (strain CDC 1551 / Oshkosh)
  Structures: 1NKT, 1NL3
  PMIDs: 9634230, 12218036, 12606717, 19099550
  Pfam: PF07517, PF01043, PF07516, PF00344, PF00584, PF03840, PF07549, PF02355, PF02699, PF00448, PF02881, PF02978

3.A.5.3.1  SecYEGADFYidC. SecY (482 aas and 10 TMSs), SecE (104 aas and 1 C-terminal TMS), SecG (118 aas and 3 TMSs, 2 N-terminal and 1 C-terminal), SecA (944 and 0 TMSs), SecDF, 1404 aas and 12 TMSs, YidC (388 aas and 8 TMSs in a 2 + 2 + 2 + 2 TMS arrangement).
  Example: SecYEGDFYidC of Mycoplasma capricolum [Mycoplasmas]
  Substrates: protein polypeptide chain
  Proteins: secY (P10250) - Protein translocase subunit SecY - Mycoplasma capricolum subsp. capricolum (strain California kid / ATCC 27343 / NCTC 10154) - 10 TMS - Cell membrane / Multi-pass membrane protein; Q2ST08 - Preprotein translocase, SecE subunit, putative - Mycoplasma capricolum; Q2ST21 - Protein-export membrane protein SecG - Mycoplasma capricolum; secA (Q2ST71) - Protein translocase subunit SecA - Mycoplasma capricolum subsp. capricolum (strain California kid / ATCC 27343 / NCTC 10154); Q2SRZ2 - Membrane protein, putative - Mycoplasma capricolum; yidC (P43042) - Membrane protein insertase YidC - Mycoplasma capricolum subsp. capricolum (strain California kid / ATCC 27343 / NCTC 10154)
  PMIDs: 3481422
  Pfam: PF00344

3.A.5.4.1  Protein translocase with SecY (439 aas and 10 TMSs, P0A4H0), SecE (81 aas ande 1 C-terminal TMS, Q31QK1), SecG (79 aas and 2 TMSs, N-terminal and C-terminal TMSs, Q8GMT4), SecA (948 aas and 0 TMSs, Q5N2Q7), SecD (464 aas and 6 TMSs in a 1 + 3 + 2 TMS arrangement, Q31RZ5) SecF (314 aas and 6 TMSs in a 1 + 3 + 2 TMS arrangement, Q31RZ6), YidC (392 aas and probably 8 TMSs in a 2 + 2 + 2 + 2 TMS arrangement, Q31MS2).
  Example: Protein translocase, SecYEGAYidC of Synechococcus PCC7942 (Synechococcus elongatus (strain PCC 7942 / FACHB-805) (Anacystis nidulans R2) [Cyanobacteria]
  Substrates: protein polypeptide chain
  Proteins: secY (P0A4H1) - Protein translocase subunit SecY - Synechococcus sp. (strain ATCC 27144 / PCC 6301 / SAUG 1402/1) (Anacystis nidulans) - 10 TMS - Cell membrane / Multi-pass membrane protein; Q31QK1 - Protein translocase subunit SecE - Synechococcus elongatus (strain PCC 7942 / FACHB-805) - 1 TMS; Q8GMT4 - Protein-export membrane protein SecG - Synechococcus elongatus (strain PCC 7942 / FACHB-805) - 2 TMS; secA (Q5N2Q7) - Protein translocase subunit SecA - Synechococcus sp. (strain ATCC 27144 / PCC 6301 / SAUG 1402/1) (Anacystis nidulans); Q31RZ5 - Protein translocase subunit SecD - Synechococcus elongatus (strain PCC 7942 / FACHB-805) - 5 TMS; Q31RZ6 - Protein-export membrane protein SecF - Synechococcus elongatus (strain PCC 7942 / FACHB-805) - 6 TMS - Cell inner membrane / Multi-pass membrane protein; Q31MS2 - Inner membrane protein-like - Synechococcus elongatus (strain PCC 7942 / FACHB-805) - 5 TMS - Cell inner membrane / Multi-pass membrane protein
  PMIDs: 9300823, 17211581
  Pfam: PF00344

3.A.5.4.2  Chloroplastic protein secretion system, SecA1/SecY1(Scy1)/SecY2(Scy2)/SecE1/SecG1. SCY1 and SCY2 share a similar, highly conserved structure with 10 transmembrane domains but are targeted to different membranes: the thylakoids and inner envelope, respectively.Targeting elements in these proteins have been identified (Singhal and Fernandez 2017).
  Example: Chloroplastic Sec 61 complex of Arabidopsis thaliana
  Substrates: protein polypeptide chain
  Proteins: SCY1 (Q38885) - Preprotein translocase subunit SCY1, chloroplastic - Arabidopsis thaliana (Mouse-ear cress); SECA1 (Q9SYI0) - Protein translocase subunit SECA1, chloroplastic - Arabidopsis thaliana (Mouse-ear cress); SECE1 (O23342) - Preprotein translocase subunit SECE1 - Arabidopsis thaliana (Mouse-ear cress); AT5G60460 (Q9FKK1) - Protein transport protein SEC61 subunit beta - Arabidopsis thaliana; SCY2 (F4IQV7) - Preprotein translocase subunit SCY2, chloroplastic - Arabidopsis thaliana (Mouse-ear cress)

3.A.5.5.1  Protein translocase, inculuding subunits SecY (410 aas and 10 TMSs, P46249) and SecA (895 aas and 0 TMSs, O19911). The other subunits were not found in UniProt or NCBI.
  Example: SecAY of Cyanidium caldarium (red alga) [Eukaryotic chloroplasts]
  Substrates: protein polypeptide chain
  Protein: secY (P46249) - Protein translocase subunit SecY - Cyanidium caldarium (Red alga) - 10 TMS - Plastid / Multi-pass membrane protein
  PMIDs: 8980520, 11040290
  Pfam: PF00344

3.A.5.6.1  Protein translocase including SecY of 492 aas and 10 TMSs (P25014). The other subunits were not found in UniProt. SecY is the central subunit of the protein translocation channel. SecYE consists of two halves formed by TMSs 1-5 and 6-10 of SecY. These two domains form a lateral gate at the front which opens onto the bilayer between TMSs 2 and 7, and are clamped together by SecE at the back. The channel is closed by both a pore ring composed of hydrophobic SecY resides and a short helix (helix 2A) on the extracellular side of the membrane which forms a plug.
  Example: SecY of Cyanophora paradoxa [Eukaryotic cyanelle]
  Substrates: protein polypeptide chain
  Protein: secY (P25014) - Protein translocase subunit SecY - Cyanophora paradoxa - 11 TMS - Plastid / Multi-pass membrane protein
  PMIDs: 2126059
  Pfam: PF00344

3.A.5.7.1  General secretory (Sec) pathway including SecYEGDF/Srp54/Srp19/FtsY (Albers et al. 2006).
  Example: SecYEG of Haloarcula (Halobacterium) marismortui SecY (487aas; P28542) SecE (59aas; Q5V456) SecG (53aas; Q5V0J1) SecD (Q5UXT5) SecF (Q5UXT6) SRP54 (Q5UY20) SRP19 (Q5V5S9) FtsY (Q5UY25) [Archaea]
  Substrates: protein polypeptide chain
  Proteins: secY (P28542) - Protein translocase subunit SecY - Haloarcula marismortui (strain ATCC 43049 / DSM 3752 / JCM 8966 / VKM B-1809) (Halobacterium marismortui) - 9 TMS - Cell membrane / Multi-pass membrane protein; secE (Q5V456) - Protein translocase subunit SecE - Haloarcula marismortui (strain ATCC 43049 / DSM 3752 / JCM 8966 / VKM B-1809) (Halobacterium marismortui) - 1 TMS - Cell membrane / Single-pass membrane protein; secG (Q5V0J1) - Preprotein translocase subunit SecG - Haloarcula marismortui (strain ATCC 43049 / DSM 3752 / JCM 8966 / VKM B-1809) (Halobacterium marismortui) - 1 TMS; E6P14_RS17645 (Q5UXT5) - Protein-export membrane protein SecD - Haloarcula marismortui (strain ATCC 43049 / DSM 3752 / JCM 8966 / VKM B-1809) - 6 TMS; Q5UXT6 - Protein-export membrane protein SecF - Haloarcula marismortui (strain ATCC 43049 / DSM 3752 / JCM 8966 / VKM B-1809) - 6 TMS; srp54 (Q5UY20) - Signal recognition particle 54 kDa protein - Haloarcula marismortui (strain ATCC 43049 / DSM 3752 / JCM 8966 / VKM B-1809) (Halobacterium marismortui); srp19 (Q5V5S9) - Signal recognition particle 19 kDa protein - Haloarcula marismortui (strain ATCC 43049 / DSM 3752 / JCM 8966 / VKM B-1809) (Halobacterium marismortui); ftsY (Q5UY25) - Signal recognition particle receptor FtsY - Haloarcula marismortui (strain ATCC 43049 / DSM 3752 / JCM 8966 / VKM B-1809)
  PMIDs: 1543743, 15520287
  Pfam: PF10559, PF00344

3.A.5.7.2  General secretory (Sec) pathway including SecYEG (Albers et al. 2006). SecY, 469 aas and 10 TMSs, SecE, 61 aas and 1 C-terminal TMS; SecG, 56 aas and 1 C-terminal TMS. The 3-d structure is known at 3.1 Å resolution (Egea and Stroud, 2010). Upon binding of a substrate protein as it exits the ribosomal tunnel, the SecY cytoplasmic vestibule may widen, and a lateral exit portal opens while the central plug still occludes the pore.
  Example: SecYEG of Pyrococcus furiosus SecY (468aas; Q8U019) SecE (61aas; Q8TZK2) SecG (56aas; Q8TZH7) SecD (Q8U4B4) SecF (Q8U4B5) SRP54 (Q8U070) Srp19 (Q8TZT9) FtsY (Q8U051) [Archaea]
  Substrates: protein polypeptide chain
  Proteins: secY (Q8U019) - Protein translocase subunit SecY - Pyrococcus furiosus (strain ATCC 43587 / DSM 3638 / JCM 8422 / Vc1); secE (Q8TZK2) - Protein translocase subunit SecE - Pyrococcus furiosus (strain ATCC 43587 / DSM 3638 / JCM 8422 / Vc1); secG (Q8TZH7) - Preprotein translocase subunit SecG - Pyrococcus furiosus (strain ATCC 43587 / DSM 3638 / JCM 8422 / Vc1); secD (Q8U4B4) - Protein-export membrane protein SecD - Pyrococcus furiosus (strain ATCC 43587 / DSM 3638 / JCM 8422 / Vc1); secF (Q8U4B5) - Protein-export membrane protein SecF - Pyrococcus furiosus (strain ATCC 43587 / DSM 3638 / JCM 8422 / Vc1); srp54 (Q8U070) - Signal recognition particle 54 kDa protein - Pyrococcus furiosus (strain ATCC 43587 / DSM 3638 / JCM 8422 / Vc1); srp19 (Q8TZT9) - Signal recognition particle 19 kDa protein - Pyrococcus furiosus (strain ATCC 43587 / DSM 3638 / JCM 8422 / Vc1); Q8U051 - Signal recognition particle receptor FtsY - Pyrococcus furiosus
  Structures: 3MP7, 3DLU, 3DLV, 3DM9, 3DMD, 3E70, 3DM5

3.A.5.7.3  FlhF, SRP-like GTPase protein, of 436 aas. It is part of the flagellar system, but may also be involved in secretion of a variety of virulence factors (Salvetti et al. 2007). The crystal structure is known (Bange et al. 2007). It is required for swarming motility and full virulence (Mazzantini et al. 2016).
  Example: FlhF of Bacillus cereus
  Substrates: virulence factor
  Protein: B7HI79 - Flagellar biosynthesis protein FlhF - Bacillus cereus (strain B4264)

3.A.5.7.4  The SecY/SecG/SecE complex with sizes of 436 aas, 53 aas and 74 aas, respectively. The 3-d structure has been determined to 3.2 Å resolution (PDB 1RH5). The SecY (Sec61) protein has an unusual topology with a re-entrant coil-helix-coli domain that regulates the permeability of the translocation pore (Van den Berg et al. 2004). The structure suggests that one copy of the heterotrimer serves as a functional translocation channel. The alpha-subunit (SecY) has two linked halves, transmembrane segments 1-5 and 6-10, clamped together by the gamma-subunit. A cytoplasmic funnel leading into the channel is plugged by a short helix. Plug displacement can open the channel into an 'hourglass' with a ring of hydrophobic residues at its constriction. This ring may form a seal around the translocating polypeptide, hindering the permeation of other molecules. The structure also suggests mechanisms for signal-sequence recognition and for the lateral exit of transmembrane segments of nascent membrane proteins into lipid, and indicates binding sites for partners that provide the driving force for translocation (Van den Berg et al. 2004). Comparing the permeability of 18 metabolites demonstrated that diether glycerol-1-phosphate lipids with methyl branches, often the most abundant membrane lipids of sampled archaea, are permeable to a wide range of compounds useful for core metabolic networks, including amino acids, sugars, and nucleobases. Permeability is significantly lower in diester glycerol-3-phosphate lipids without methyl branches, the common building block of bacterial membranes (Łapińska et al. 2023).
  Example: SecYEG of Methanococcus jannaschii SecY, 436 aas, Q60175 SecG, 53 aas, P60460 SecE, 74 aas, Q57817
  Substrates: protein
  Proteins: secY (Q60175) - Protein translocase subunit SecY - Methanocaldococcus jannaschii (strain ATCC 43067 / DSM 2661 / JAL-1 / JCM 10045 / NBRC 100440) (Methanococcus jannaschii); secG (P60460) - Preprotein translocase subunit SecG - Methanocaldococcus jannaschii (strain ATCC 43067 / DSM 2661 / JAL-1 / JCM 10045 / NBRC 100440) (Methanococcus jannaschii); secE (Q57817) - Protein translocase subunit SecE - Methanocaldococcus jannaschii (strain ATCC 43067 / DSM 2661 / JAL-1 / JCM 10045 / NBRC 100440) (Methanococcus jannaschii)
  Structures: 1RH5, 1RHZ, 2YXQ, 2YXR, 3BO0, 3BO1, 3DKN, 4V4N, 4V7I